Receptor: CACNA1C
Organism: Homo sapiens
Protein name: Voltage-dependent L-type calcium channel subunit alpha-1C

Ligands in cell-cell communication lists:
1. NCAM1 (Neural cell adhesion molecule 1): listed by CellTalkDB, EMBRACE (via LIANA), LIANA consensus, LRdb, NicheNet v2, OmniPath ligrecextra, Ramilowski 2015, iTALK; putative; PMID 32196115
2. RIMS1 (Regulating synaptic membrane exocytosis protein 1): listed by Baccin 2019 (via LIANA), CellTalkDB, EMBRACE (via LIANA), LIANA consensus, LRdb, OmniPath ligrecextra, Ramilowski 2015, iTALK; literature supported; PMID 11438519
3. CALM1 (Calmodulin-1): listed by CellTalkDB, LIANA consensus, LRdb, OmniPath ligrecextra, iTALK; PMID 30926461, 36395884, 16338416, 30348784, 16299511, 20953164, 15140941, 19279214, 32012279, 22518098, 17145710
4. CALM2 (Calmodulin-2): listed by CellTalkDB, LRdb, OmniPath ligrecextra, iTALK; PMID 24862738, 16338416, 15140941, 16299511, 19279214, 20953164
5. CALM3 (Calmodulin-3): listed by CellTalkDB, LIANA consensus; PMID 25714924
6. SYT1 (Synaptotagmin-1): listed by NicheNet v2
7. Sunitinib: listed by MetaLinksDB; metabolite inhibition; score 700